dimethyl sulfide biosynthesis from methionine (MetaCyc pathway)

2 reactions in ModelSEED biochemistry, ordered through shared intermediates.

1. H2O + L-Methionine <=> NH3 + 2-Oxobutyrate + MTTL
  L-methionine methanethiol-lyase (deaminating;2-oxobutanoate-forming), rxn00456; EC 4.4.1.11
2. S-Adenosyl-L-methionine + MTTL <=> S-Adenosyl-homocysteine + H+ + Methyl sulfide
  unnamed reaction, rxn44002; EC 2.1.1.334

Classes: Sulfur Compound Metabolism; Inorganic Nutrient Metabolism; Degradation/Utilization/Assimilation